Organism: Homo sapiens

Regulation collected from pathway and interaction resources:
Signalling regulators without a cited paper, each activates [this gene product]: ACTB, FERMT3, ICAM5, TLN1 [KEGG]
AR (Androgen receptor) regulates transcription of [this gene product] [HTRIdb; PMID 20610535]
ESR1 (Estrogen receptor) regulates transcription of [this gene product] [HTRIdb; PMID 18414489]
Binding partners, no direction known: CREB1 [KEGG]; FOS [KEGG]; NFATC1 [KEGG]

Intercellular roles and location: intracellular, transmembrane, transmembrane predicted

Target: UGGT1
Identifier: Q9NYU2
Protein name: UDP-glucose:glycoprotein glucosyltransferase 1